SynGO synapse annotation of Dcx
Organism: Mus musculus
Type: Gene Ontology causal activity model
Rationale: Figure 7: "we checked for a potential effect of Dcx-pKD (postnatal knockdown) on spine density and morphology. In Dcx-pKD neurons properly placed in layer V, spine density and length was similar to the one in mismatch neurons. However, spines had a slightly wider head and a slightly wider neck in Dcx-pKD neurons, suggesting a role for Dcx in spine formation. In order to play such a role, Dcx should be present in the synaptic compartment during the first postnatal weeks. In cortical layer V neurons, very little dendritic spines are visible during this period making difficult any immunohistochemical evaluation. Therefore, we decided to analyze by Western blot cytosolic and synaptosomal fractions isolated from P10, P15, and P20 rat neocortex and found that Dcx was enriched in the synaptosomal as compared with the cytosolic fraction." Figure 8: Miniature excitatory currents are impaired after postnatal knockdown of Dcx. "Because Dcx seems involved in spine formation, glutamatergic synaptogenesis could also be affected by Dcx postnatal knockdown. ... Overall, our data show that the amount of PSD scaffold is mostly unaffected in Dcx-pKD neurons." "Nevertheless, the spine alterations reported above could be associated with altered synaptic transmission. We checked this point by recording mEPSCs from Dcx-pKD neurons and mismatch neurons. In Dcx-pKD neurons, the cumulative frequency curve of mEPSC inter-event interval was shifted towards higher values, revealing a decreased frequency of mEPSCs in Dcx-pKD neurons compared with mismatch neurons. In addition, although the cumulative frequency curve of mEPSC amplitude revealed no change in Dcx-pKD neurons compared with mismatch neurons, the cumulative frequency curve of mEPSC half-width was slightly but significantly shifted towards lower values in Dcx-pKD neurons. Altogether, these data are consistent with the notion that Dcx, in addition to its known role on migration, influences spine formation, as well as the proper development of functional glutamatergic synapses.". Experimental description: M&M: "Briefly, timed pregnant Wistar rats (Janvier) were anesthetized ..."
Gene products: Dcx

Annotated activities:
1. activity of Dcx [confocal microscopy, knockout, patch-clamp recording: PMID 29788228]
   part of: regulation of postsynapse assembly (occurs in glutamatergic synapse (part of cerebral cortex)) [PMID 29788228]